SynGO synapse annotation of Grik5
Organism: Mus musculus
Type: Gene Ontology causal activity model
Rationale: KA2 kainate receptor 8/9/2017 Pim Fig.4: "Ultrastructural localization of kainate receptor subunits at mossy fiber synapses" - Literal: "Localization of gold labeling was common in the presynaptic mossy terminals (m) as well as in postsynaptic spines ... Gold often is associated with the presynaptic or postsynaptic cell membranes (arrowheads)" Fig.5: "Distribution of immunogold particles at mossy fiber synapses" - Literal: "Analysis of the gold particles measured within 50 nm from the presynaptic and postsynaptic membrane revealed that KA1 and KA2 are concentrated within 20-30 nm of the synaptic membrane (Fig. 5). For KA1 subunits, the major peak of distribution was on the presynaptic membrane, and a smaller peak of distribution was near the postsynaptic membrane in both synaptic and extrasynaptic zones. Although there is a substantial concentration at synaptic sites, the relative amounts of presynaptic versus postsynaptic labeling is a little more prevalent in extrasynaptic sites. KA2 subunits were located predominantly on the postsynaptic membrane in synaptic and extrasynaptic areas (Fig. 5, graphs)." - Based on the known transmembrane topology of the protein, the "integral component of ... membrane" term was chosen.. Experimental description: Immunolabeling and imaging analysis. Adult mice were transcardially perfused with 4% paraformaldehyde. Brains were removed, cryopro- tected in 20% sucrose in PBS, frozen, and cut into 30-

Annotated activities:
1. activity of Grik5 [PMID 12954862]
   occurs in: postsynaptic density membrane (part of hippocampal mossy fiber to CA3 synapse) [PMID 12954862]

Gene products: Grik5